Nanotubes, Carbon (part 2 of 7)
Mus musculus, Comparative Toxicogenomics Database, MeSH D037742

- Arf3, Arf5, Arglu1, Arhgap12, Arhgap15, Arhgap17, Arhgap20, Arhgap21, Arhgap28, Arhgap29, Arhgap39, Arhgap4, Arhgap45, Arhgdig, Arhgef1, Arhgef12, Arhgef17, Arhgef2, Arhgef28, Arhgef3, Arhgef38, Arhgef4, Arhgef6, Arhgef9, Arid1b, Arid2, Arid3b, Arid4a, Arid4b, Arl4a, Arl4d, Arl5b, Arl6ip1, Arl6ip6, Armc2, Armc3, Arrb1, Arrdc3, Art4, Arvcf, As3mt, Ascl1, Asgr1, Aspa, Asph, Asxl2, Atad2b, Atf2, Atf7ip, Atg10, Atg13, Atg14, Atg2b, Atosa, Atp13a2, Atp13a4, Atp1a2, Atp1b1, Atp2a2, Atp2a3, Atp2b2, Atp2c1, Atp5if1, Atp5mc1, Atp6v0e2, Atp6v1c2, Atrx, Atxn1, Atxn7, Atxn7l1, Azgp1, Azin2, B9d1, Bach2, Baiap2l1, Bank1, Baz2b, Bbc3, Bbof1, Bbs1, Bbs2, Bbs4, Bcas3, Bche, Bckdha, Bcl11b, Bcl7a, Bclaf1, Bdh1, Bdh2, Bdnf, Bend5, Bend7, Bex1, Bex2, Bex4, Bfar, Bfsp2, Bhlhe41, Bicral, Bmf, Bmp3, Bmp4, Bmp6, Bmp7, Bmpr1b, Bmpr2, Bmx, Bnip3, Bnip3l, Bok, Bpgm, Bphl, Bpifa1, Bpifb1, Bpifb5, Bpifc, Bptf, Brd3, Brd8, Bri3, Bsdc1, Btbd2, Btbd3, Btla, Btrc, C1qtnf2, C1qtnf7, C1s1, C1s2, C2cd3, C2cd4b, C7, Cab39l, Cabin1, Cables1, Cabp5, Cacna2d1, Cacna2d4, Cadm1, Cadps2, Calcoco1, Calml4, Camk1g, Camk2g, Camk2n1, Camkk1, Camta1, Cand1, Caprin2 (PMID 25554681)
- Caps2, Ca14, Ca15, Card10, Card11, Card6, Casd1, Caskin2, Casp6, Casz1, Cat, Cavin1, Cavin2, Cbarp, Cbfa2t3, Cbr1, Cbr2, Cbs, Cbx3, Cbx4, Cc2d2a, Dnaaf19, Cfap263, Ccdc125, Ccdc13, Ccdc138, Ccdc141, Ccdc146, Ccdc150, Drc12, Ccdc167, Ccdc17, Ccdc171, Ccdc28a, Ccdc28b, Ccdc30, Ccdc33, Ccdc39, Ccdc40, Ccdc61, Ccdc78, Ccdc81, Ccdc82, Ccdc85a, Ccdc92, Cckar, Ccl21b, Ccl27a, Ccl5, Ccn2, Ccndbp1, Ccni, Ccp110, Ccpg1, Ccr7, Ccrl2, Ccser2, Cd1d1, Cd2, Cd207, Cd209a, Cd226, Cd28, Cd300e, Cd55, Cd55b, Cd59a, Cd79a, Cd99l2, Cdadc1, Cdc14a, Cdc14b, Cdc20b, Cdc42bpa, Cdc42ep3, Cdh11, Cdh13, Cdh16, Cdh2, Cdh22, Cdh4, Cdhr3, Cdhr4, Cdk8, Cdkl1, Cdkl2, Cdkl4, Cdkn1b, Cdkn1c, Cdkn2a, Cdkn2c, Cdo1, Celsr1, Cep131, Cep164, Cep170b, Cep250, Cep290, Cep43, Cep63, Cep68, Cep70, Cep85l, Cep95, Cers4, Ces1d, Ces1e, Ces1f, Ces1g, Ces2b, Ces2c, Ces2e, Ces2g, Cetn2, Cetn4, Cfap100, Cfap144, Cfap43, Cfap44, Cfap46, Cfap57, Cfap58, Cfap65, Cfap70, Cfap73, Cfap91, Chad, Chadl, Chchd10, Chchd6, Chd2, Chd3, Chd6, Chd8, Chi3l1, Chka, Chpt1, Chst1, Chst15, Chst3, Chst4, Ciart, Cib2, Cibar2, Cidec, Ciita, Cimap1b, Cimap3, Cimip2b, Cirbp (PMID 25554681)
- Cited2, Clasrp, Cldn10, Cldn15, Cldn8, Clec1b, Clec2d, Clec2i, Clec3b, Clec9a, Clic5, Clk1, Clk4, Clmn, Clnk, Clstn1, Clstn3, Clxn, Cmah, Cmbl, Cmya5, Cnfn, Cnksr2, Cnn1, Cnst, Cntln, Coa8, Cobll1, Col16a1, Col17a1, Col4a4, Col4a5, Col4a6, Col5a3, Col8a2, Colgalt2, Colq, Coq8a, Cox16, mt-Co2, mt-Co3, Cox6a2, Cox7a2l, Cox8b, Cpe, Cpeb1, Cplx2, Cpm, Cpne5, Cpq, Cr2, Cracr2b, Cramp1, Crbn, Creb5, Crebbp, Crebl2, Crebrf, Creg1, Crip1, Crip2, Cripto, Crispld2, Crlf3, Crocc, Cry2, Cryaa, Csad, Csf3r, Csnk1e, Csnk1g2, Csrnp1, Cst3, Cst8, Cstad, Ctdspl, Ctnnd1, Ctnnd2, Ctps2, Ctsf, Ctso, Ctxn1, Cuedc1, Cul9, Cutal, Cx3cl1, Cxcl11, Cxcr4, Cxcr5, Cyb5a, Cyb5rl, Cyb561a3, Cybrd1, Cyfip2, Cyld, Cyp1a1, Cyp2a4, Cyp2e1, Cyp2f2, Cyp2j9, Cyp2s1, Cyp2u1, Cyp39a1, Cyp4b1, Cyp4f15, Cyp4v3, Cys1, Cyth3, Cytip, Cytl1, Cyyr1, D10Bwg1070e, D3Ertd751e, D4Ertd681e, D9Wsu90e, Daam2, Dab2ip, Dact3, Dag1, Dapk2, Dapl1, Dazap2, Dbndd1, Dbp, Dcaf12l2, Dcaf8, Dcc, Dcdc2a, Dcn, Dcp1b, Dctn6, Dcxr, Ddah2, Ddb2, Ddc, Ddit4, Ddo, Ddr2, Ddx17, Ddx25, Ddx46, Ddx5, Ddx6, Deaf1, Decr2, Dennd2a, Dennd4a, Dennd6a, Deptor, Dgat2 (PMID 25554681)
- Dgkb, Dgkg, Dgkz, Dhdh, Dhrs3, Dhrs7, Dhrs7c, Dhx57, Diaph1, Dido1, Dip2c, Diras2, Dixdc1, Dkk3, Dlg3, Dlgap3, Dmac2, Dmd, Dmpk, Dmtf1, Dnaaf3, Dnaaf4, Dnah10, Dnah11, Dnah2, Dnah5, Dnah6, Dnah7b, Dnah8, Dnah9, Dnai1, Dnai2, Dnai3, Dnai4, Dnai7, Dnaja4, Dnajb13, Dnali1, Dnase2a, Dnm3, Doc2g, Dock10, Dock11, Dock4, Dock6, Dock9, Dok4, Dop1b, Dpcd, Dpp4, Dpyd, Dpysl2, Drc1, Drc3, Dsp, Dst, Dtx1, Dusp26, Dvl3, Dydc2, Dync2h1, Dync2i2, Dynlrb2, Dynlt4, Dyrk1b, Dyrk2, Dzank1, Dzip1, E4f1, Ear1, Ear10, Ear12, Ear2, Ebf1, Ebpl, Echdc3, Ecm2, Ednrb, Eeig1, Efcab10, Efcab12, Efcc1, Efemp1, Efhb, Efhc1, Efna1, Efnb1, Efnb2, Egfl7, Ehd4, Ehmt2, Eid1, Eif2s3y, Eif4a2, Eif4b, Elac1, Elf5, Elk1, Elk3, Ell3, Elmod1, Elof1, Elovl5, Emb, Emid1, Emp2, Endou, Endov, Enho, Enkur, Eno3, Eno4, Enox2, Enpep, Enpp2, Enpp5, Entpd5, Entpd8, Eomes, Ep300, Epas1, Hlf, Epb41, Epb41l4b, Epc1, Epdr1, Epha1, Ephb3, Ephb4, Ephb6, Ephx1, Ephx4, Epn2, Epor, Erg, Erlec1, Ermn, Errfi1, Esm1, Espn, Esr2, Esrrg, Esyt3, Etfbkmt, Etl4, Etnk1, Etv1, Etv5, Eva1b, Evl, Evpl, Exoc3 (PMID 25554681)
- Exoc6b, Exosc2, Eya1, Ezh1, Fabp1, Fabp3, Fahd2a, Faim2, Fam117b, Fam120c, Fam131a, Fam13a, Fam149a, Fam161a, Fam161b, Fam162b, Fam170b, Fam171a1, Fam174a, Fam174b, Fam178b, Fam181b, Fam193b, Fam216b, Fam220a, Fam222a, Fam47e, Fam53b, Fam76a, Fam78a, Fam81b, Sack1e, Fam98c, Fanca, Fancc, Fank1, Farp2, Fasl, Fat3, Fat4, Fbln5, Fbrsl1, Fbxl12, Fbxl13, Fbxl20, Fbxo21, Fbxo25, Fbxo30, Fbxo32, Fcgbp, Fchsd2, Fcmr, Fcrla, Fer1l4, Fgf1, Fgf7, Fgfr2, Fgfr3, Fgfr4, Fgfrl1, Fggy, Fhad1, Fhdc1, Fhip2a, Fhit, Fhl1, Fhod1, Fign, Flcn, Flt1, Flt3l, Fmo1, Fmo3, Fmo5, Fmod, Fnbp1, Fndc1, Fndc5, Fnta, Foxf1, Foxf2, Foxj1, Foxk1, Foxl1, Foxn3, Foxo1, Foxo6, Foxp1, Fpr1, Fras1, Frat1, Frem1, Frg1, Frmd4a, Frmd4b, Frmpd1, Fry, Fscn3, Fsd1l, Fsip1, Fuz, Fxyd1, Fxyd2, Fzd7, G0s2, Gaa, Gab3, Gabarapl1, Gal, Galnt15, Galnt6, Ganc, Garin1a, Gas6, Gata2, Gata3, Gata6, Gbp4, Gchfr, Gcm1, Gcsam, Gdf1, Gdf10, Gdpd1, Gfra2, Gfra4, Gid4, Gigyf1, Gimap1, Gimap3, Gimap8, Gja4, Gja5, Gjc2, Gkn3, Gla, Glb1l3, Glcci1, Glp1r, Glul, Gmfg, Gmnc, Gnal, Gnao1, Gng11, Gng2, Gng8, Golga4, Golm2, Gp9 (PMID 25554681)
- Gpatch1, Gpatch8, Gpbp1l1, Gpc3, Gpcpd1, Gpm6a, Gpr146, Gpr155, Gpr174, Gpr179, Gpr34, Gprasp1, Gprasp2, Gprc5c, Gprc6a, Gpsm2, Gpt, Gramd1b, Gramd1c, Grb14, Grb7, Grcc10, Grem2, Grhl1, Gria1, Grik5, Grk2, Grk3, Grtp1, Gsg1l, Gsn, Gsta2, Gsta3, Gsta4, Gstm1, Gstm2, Gstm3, Gstm4, Gstm6, Gstt1, Gstt3, Gstz1, Gtf2i, Gucy1a1, Gucy1a2, Gulp1, Gzma, Gzmb, Gzmm, H1f2, H1f4, H2-Ab1, H2ac18, H2ac25, H2az2, H2bc27, H2-DMa, H2-DMb1, H2-Eb1, H2-Ob, H2-Q4, Hacd3, Hacd4, Hace1, Hacl1, Hadh, Hamp, Hba-a1, Hba-a2, Hbb-b1, Hbb-b2, Hbp1, Hc, Hccs, Hcfc1r1, Hdac11, Hdac5, Hdac7, Hebp2, Heca, Hectd2, Hecw2, Hemgn, Hepacam2, Herpud1, Hes2, Hes6, Hexa, Hexim2, Hey1, Hfe, Hhip, Hint2, Hmcn1, Hmg20a, Hmgb1, Hmgcs2, Hmgn5, Hnrnpdl, Hnrnph3, Hnrnpr, Hnrnpul2, Hopx, Hoxa1, Hoxa7, Hp1bp3, Hr, Hs3st6, Hs6st2, Hscb, Hsd17b11, Hsd17b8, Hsp90b1, Hspa12b, Hspa2, Hspa4l, Hspg2, Htr4, Hydin, Hyi, Icosl, Id1, Id4, Ids, Iffo1, Ifitm7, Ifngr1, Ift122, Ift70b, Ift80, Ift81, Ift88, Igdcc4, Igf1r, Igfbp2, Igfbp3, Igfbp5, Igfbp6, Igflr1, Ighd, Igsf10, Igsf9, Ikzf1, Il11ra1, Il16, Il17rd, Il18, Il1rl1, Il22ra2, Il6ra (PMID 25554681)
- Immp2l, Inafm1, Ing3, Ing4, Inmt, Ino80b, Inpp4b, Inpp5a, Inpp5j, Inpp5k, Insr, Ints6l, Ip6k1, Ipo13, Drc11, Iqsec1, Iqsec2, Irag2, Irf2bp2, Irf8, Irs1, Irs2, Irx2, Irx3, Irx5, Isoc2b, Itga1, Itga4, Itga6, Itga8, Itgal, Itgb3bp, Itgb7, Itih5, Itk, Itm2b, Itpka, Itpr1, Itpr2, Itprid1, Itsn1, Ivd, Ivns1abp, Izumo4, Jade1, Jarid2, Jmy, Jun, Kank2, Kank3, Kansl1, Kansl1l, Kat6a, Kazald1, Kcna6, Kcnb1, Kcnd3, Kcnip4, Kcnj13, Kcnj5, Kcnmb2, Kcnmb4, Kcnn2, Kcnrg, Kctd12b, Kctd14, Kctd2, Kdm3a, Kdm4c, Kdm5b, Kdm6a, Kdm6b, Kdr, Kif13a, Kif1c, Kif20a, Kif21a, Kif21b, Kif26a, Kif26b, Kif27, Kif3a, Kif6, Kif9, Kifc2, Kit, Kitl, Kiz, Klf12, Klf15, Klf2, Klf3, Klf5, Klf9, Klhdc8b, Klhdc9, Klhl17, Klhl21, Klhl24, Klhl8, Klk8, Klra1, Klra12, Klra13-ps, Klra15, Klra16, Klra22, Klra23, Klra27, Klra3, Klra4, Klra7, Klra8, Klrb1, Klrb1a, Klrb1b, Klrb1c, Klrb1f, Klrc1, Klrd1, Klre1, Klri2, Kmo, Kmt2c, Kmt2d, Kmt2e, Kmt5b, Kmt5c, Kndc1, Knstrn, Krabd3, Krt23, Krt79, Krtap19-4, Krtap5-1, Kyat1, Lamb2, Lamp1, Lamtor2, Laptm5, Lat, Lca5, Lck, Lcp1, Ldaf1, Ldb1, Ldhb, Ldlrad1, Ldlrad3, Lef1 (PMID 25554681)
- Lefty1, Leng8, Lepr, Lfng, Lgals2, Lgals4, Lgi3, Lhpp, Lhx3, Limch1, Limd2, Lime1, Lims2, Lin52, Lmbr1l, Lmbrd1, Lmo2, Lnx1, Lonrf1, Lpar3, Lpcat1, Lpin1, Lpin2, Lrat, Lrch1, Lrch4, Lrrn4, Lrguk, Lrig1, Lrig3, Lrp4, Lrp6, Lrrc1, Lrrc10b, Lrrc17, Lrrc23, Lrrc26, Lrrc31, Lrrc34, Lrrc36, Lrrc43, Lrrc45, Lrrc46, Lrrc51, Lrrc56, Lrrc61, Lrrc71, Lrrc8b, Lrrcc1, Lrrn3, Lsp1, Ltbp3, Ltbp4, Ltc4s, Luc7l2, Luc7l3, Lurap1l, Ly6g6d, Lypd2, Lypd6, Lyrm2, Lysmd2, Lyz1, Lyzl4, Lzts3, Macf1, Macrod1, Madd, Maf1, Maged1, Magef1, Magi1, Magi3, Magix, Mamdc2, Maml2, Man1a2, Maoa, Maob, Map1lc3b, Map2k6, Map3k1, Map3k19, Map3k4, Map3k5, Map4k1, Map4k2, Mapk12, Mapk1ip1, Mapk8ip3, Mapre2, Mapre3, Mapt, Marchf7, Marveld1, Mat2b, Matn4, Mb, Mbd4, Mbd6, Mbnl1, Mbtd1, Mbtps1, Mcc, Mccc1, Mcee, Mcf2l, Mdh1b, Mdm4, Me3, Mecom, Mecp2, Med16, Medag, Mef2d, Megf6, Megf9, Meig1, Meis1, Meis2, Mepce, Mettl24, Mettl27, Mettl5, Mfap1a, Mfap1b, Mfhas1, Mfsd2b, Mfsd6, Mgat3, Mgl2, Mgmt, Mgst1, Mgst2, Mia, Mib2, Mid1ip1, Mid2, Mill2, Mindy2, Mir22hg, Mknk2, Mks1, Mlana, Mlf1, Mllt10, Mllt3, Mllt6, Mlxipl, Mmgt1, Mmp11 (PMID 25554681)
- Mmp15, Mmrn2, Mmut, Mn1, Mndal, Mns1, Mnt, Morn1, Morn2, Morn3, Morn5, Mpped2, Mpst, Mpv17, Mpv17l, Mrc1, Mrc2, Mrpl23, Msi2, Msl3l2, Mst1, Mta3, Mtarc1, Mtarc2, Mtcl1, Mtcl2, Mtcp1, Mtfr2, Mtif2, Mtmr12, Mtmr3, Mtss2, Mtus1, Mtus2, Mtx3, Muc20, Muc5ac, Muc5b, Mvb12b, Mxd4, Mxra7, Mxra8, Myb, Mycbpap, Mycl, Myct1, Myh10, Myh4, Myh6, Myh7, Myh7b, Myl12b, Myl3, Myl4, Myl7, Myo1b, Myom3, Mysm1, N4bp2, N4bp2l1, Naaa, Naaladl2, Nadk2, Naip5, Nap1l1, Naxd, Nbeal1, Nbl1, Nckap5, Ncoa1, Ncoa3, Ncr1, mt-Nd3, mt-Nd4l, mt-Nd6, Ndor1, Ndrg2, Ndst1, Ndufa6, Neat1, Necab2, Nedd4l, Negr1, Nek5, Nenf, Net1, Neu2, Neurl1a, Neurl1b, Neurl2, Nfatc1, Nfatc2, Nfia, Nfib, Nfic, Ngb, Ngef, Ngrn, Nhlrc2, Nhlrc4, Nipal3, Nisch, Nkain4, Nkg7, Nktr, Nlrp1a, Nme3, Nme5, Nme9, Nos1ap, Notch1, Notch3, Nox4, Noxa1, Npff, Nphp1, Nphp4, Npnt, Npr2, Npr3, Npw, Npy1r, Nr1d1, Nr1d2, Nr2f2, Nr3c1, Nr4a1, Nr4a2, Nrbp2, Nrep, Nrg2, Nrn1, Nrxn1, Nrxn2, Nsa2, Nsmaf, Nsun7, Ntaq1, Ntn4, Nuak1, Nub1, Nudt13, Nudt16, Nudt7, Numa1, Nup210, Nupr2, Nxpe3, Nxpe4, Oard1 (PMID 25554681)
- Oaz2, Ociad2, Odad2, Odad3, Odad4, Oga, Ogfod1, Ogn, Ogt, Olfml1, Optc, Or1j11, Osbpl1a, Osbpl3, Osbpl5, Osbpl6, Oscp1, Osgin1, Otop1, Otud1, Ovol2, Oxct1, Oxr1, P2rx4, P2rx6, P2ry10, P4ha1, P4htm, Pabpc4l, Pacrg, Padi2, Paip2, Pak4, Pakap, Pald1, Palmd, Pals1, Pamr1, Pan3, Paqr6, Paqr7, Pard6g, Parp4, Parp6, Patj, Paxbp1, Pbld1, Pbx1, Pbxip1, Pcbd2, Pcdh12, Pcdh17, Pcdhac2, Pcdhga9, Pced1b, Pclo, Pcm1, Pcmtd1, Pcmtd2, Pcnt, Pcnx1, Pcolce2, Pcp4l1, Pcsk4, Pcsk6, Pde3a, Pde3b, Pde4a, Pde4c, Pde4dip, Pde8b, Pdgfa, Pdhb, Pdia2, Pdia5, Pdk2, Pdlim3, Pdlim4, Pdxk, Pdzd2, Pdzk1ip1, Pebp1, Peg13, Per1, Per2, Per3, Perp, Pex6, Pfdn5, Pfkfb2, Pfkfb3, Pfkm, Pgam2, Pgap6, Pgghg, Pgm2l1, Pgm5, Pgr, Pgrmc1, Phactr1, Phactr2, Phc3, Pheta1, Phf1, Phf21a, Phf24, Phf3, Phkg2, Phldb3, Phlpp1, Phtf1, Phyhd1, Pi16, Pi4k2b, Pias1, Pid1, Piezo2, Pigv, Pih1d2, Pik3ip1, Pim3, Pink1, Pinx1, Pipox, Pir, Pisd-ps3, Pitpnc1, Pitpnm3, Pkd1, Pkd2, Prkd2, Pla2g1b, Pla2r1, Plaat3, Plagl1, Plcb1, Plcb4, Plcg1, Plch2, Plcl1, Plekha2, Plekha6, Plekhb1, Plekhd1, Plekhg3, Plekhg5, Plin3, Plin4, Plk2, Plk5, Pllp (PMID 25554681)
- Plod2, Plp1, Plpbp, Plpp3, Plscr2, Plscr4, Pltp, Plvap, Plxdc1, Plxdc2, Plxna3, Plxnd1, Pmp22, Pxmp2, Pnck, Pnisr, Pnkd, Pnma2, Podn, Pof1b, Polg, Polg2, Poli, Poln, Polr3g, Polr3gl, Pon1, Pon3, Por, Pou2f1, Pou2f2, Pou6f1, Pparg, Ppargc1a, Ppbp, Ppfia3, Ppfibp2, Ppil6, Ppm1k, Ppm1l, Ppp1r12a, Ppp1r12b, Ppp1r13b, Ppp1r14c, Ppp1r15a, Ppp1r16a, Ppp1r1b, Ppp1r36, Ppp1r9a, Ppp2r2b, Ppp2r5a, Ppp3ca, Ppp4r1l-ps, Ppp4r4, Pptc7, Prcp, Prdm1, Prdm6, Prdm8, Prdx2, Prelid2, Prelp, Prex1, Prex2, Prickle1, Prkaa2, Prkacb, Prkag2, Prkar2b, Prkca, Prkcb, Prkce, Prkci, Prkcq, Prkcz, Prkd3, Prkn, Prodh, Prom1, Prorsd1, Proser2, Proser3, Prpf39, Prpf40b, Prr18, Prr36, Prr5l, Prrc2b, Prss23, Prss8, Prxl2c, Psd3, Psip1, Ptch1, Ptchd3, Ptgfr, Ptgis, Ptgr1, Ptk2, Ptma, Ptpdc1, Ptpn13, Ptpn18, Ptpn5, Ptprb, Ptprcap, Ptprs, Ptpru, Pttg1, Pum1, Pum2, Pwwp2b, Pwwp3a, Pwwp4b, Pxmp4, Pxylp1, R3hdm2, Rab17, Rab36, Rab3a, Rab44, Rab6b, Rabac1, Rabgap1, Rabgap1l, Rabl2, Rac3, Rad51b, Rad51c, Rad51d, Rai1, Ralbp1, Ramp1, Ramp2, Rapgef3, Rapgef5, Rapgefl1, Rarb, Rarg, Rarres2, Rasd2, Rasgef1a, Rasgrp1, Rasgrp3, Rasl11b, Rassf3, Rassf7, Raver2, Rb1cc1, Rbak, Rbl2 (PMID 25554681)
- Rbm33, Rbm39, Rbm5, Rbm6, Rbms3, Rbmxl2, Rbp1, Rbp4, Rbpms, Rcan2, Rcn1, Rdm1, Rec8, Reck, Reep6, Rep15, Reps2, Retnla, Rev1, Rftn2, Rgcc, Rgmb, Rgs11, Rgs2, Rgs3, Rgs7bp, Rgs9, Rhbg, Rhebl1, Rhox8, Rhpn2, Ribc1, Rictor, Rida, Riiad1, Rims3, Ripor1, Ripply3, Rmnd5a, Rmrp, Rn18s, Rn4.5s, Rnase10, Rnase2a, Rnase4, Rnase6, Rnf145, Rnf146, Rnf166, Rnf167, Rnf186, Rnf214, Rnf215, Rnf43, Rnpc3, Rnpepl1, Rnu1b6, Rnu2-10, Robo2, Ropn1l, Rora, Rorc, Rp9, Rpgr, Rpgrip1l, Rpl22, Rpl27a, Rpph1, Rprl2, Rps24, Rps27, Rps6ka1, Rs1, Rslcan18, Rsph1, Rsph14, Rsph4a, Rsph9, Rspo1, Rsrp1, Rtn2, Rtp3, Rufy2, Rufy4, Runx1t1, Rusc2, Rwdd3, Rxrb, S100b, S100g, S1pr5, Samd12, Sash1, Satb1, Saxo2, Saxo4, Sbsn, Scaf11, Scand1, Scarf2, Scd3, Scel, Scgb1a1, Scgb1c1, Scgb3a1, Scgb3a2, Scml4, Scn3a, Scn7a, Scrn1, Scrn3, Scube2, Scx, Sdc2, Sdccag8, Sdr42e1, Sec14l3, Sec14l4, Sec62, Selenbp1, Selenop, Selenow, Sema3a, Sema3c, Sema3e, Sema3g, Sema4c, Sema6a, Sema6c, Septin3, Septin4, Septin6, Serf1, Serf2, Serinc5, Sertad2, Sesn1, Sesn3, Setd1b, Setd2, Setd7, Sf3b1, Sfmbt2, Sfrp2, Sfswap, Sftpa1, Sftpb, Sftpc, Sgip1, Sgpp1 (PMID 25554681)
- Sgsh, Sh2d1a, Sh3bgr, Sh3bp5, Sh3d19, Sh3rf2, Sh3rf3, Sh3tc1, Sh3tc2, Shc4, She, Shisa2, Shld2, Siae, SIGLEC5, Siglech, Sik1, Sik3, Sipa1, Sipa1l1, Sipa1l2, Sirt1, Six1, Six4, Skap1, Skint3, Skint7, Slc10a1, Slc12a5, Slc12a6, Slc14a1, Slc16a11, Slc16a9, Slc1a1, Slc22a17, Slc67a1, Slc23a1, Slc23a2, Slc24a3, Slc25a27, Slc25a33, Slc25a36, Slc25a37, Slc25a42, Slc26a11, Slc27a3, Slc29a1, Slc2a4, Slc2a4rg-ps, Slc2a8, Slc35d1, Slc35f3, Slc36a2, Slc38a1, Slc38a5, Slc38a9, Slc43a3, Slc45a4, Slc46a3, Slc48a1, Slc4a3, Slc4a5, Slc5a12, Slc5a6, Slc6a4, Slc6a6, Slc6a9, Slc7a10, Slco3a1, Slit2, Sln, Smad6, Smad9, Smarca1, Smarca2, Smarcal1, Smarcd2, Smim5, Smpdl3a, Smurf2, Snai2, Snapin, Snca, Sncaip, Sned1, Snhg11, Snora47, Snord3b1, Snrk, Snta1, Sntn, Snx21, Snx25, Snx29, Snx33, Socs2, Sod1, Son, Sorbs1, Sord, Sorl1, Sort1, Sox11, Sox13, Sox18, Sox4, Sp1, Spa17, Spag11b, Spag16, Spag17, Spag6, Spag7, Spag9, Spata17, Spata18, Spdef, Specc1l, Spef1, Spef2, Spib, Spink4, Spint2, Spn, Spns2, Spop, Sppl3, Spry1, Sptan1, Sptbn1, Sptssa, Srbd1, Srcin1, Srek1, Srgap3, Srpk2, Srpx2, Srr, Srrm2, Srsf11, Srsf5, Ssbp1, Ssbp3, Ssh2, Sspn, St3gal6, St6galnac1, St6galnac2, St8sia4, Stab1 (PMID 25554681)
- Stag2, Stap1, Stard13, Stat5b, Stim1, Stimate, Stk10, Stk17b, Stk33, Stk38, Stk4, Stmn2, Stmnd1, Strbp, Stxbp6, Styxl1, Sub1, Sult1d1, Sun2, Susd4, Suv39h2, Svil, Svip, Swap70, Sybu, Syf2, Syne1, Syne2, Synj2bp, Synm, Synpo2, Synrg, Syt15, Syt5, Sytl2, Sytl3, T2, Tab1, Tacc2, Taf1, Taf8, Tafazzin, Tagap1, Tal1, Tanc1, Taok2, Tasor, Tbc1d10c, Tbc1d16, Tbc1d30, Tbc1d31, Tbc1d32, Tbc1d4, Tbcel, Tbkbp1, Tbl1xr1, Tbx1, Tbx22, Tbx3, Tbxa2r, Tcap, Tcea3, Tceal1, Tceanc2, Tcf20, Tcf21, Tcf4, Tcf7, Tcf7l2, Tcp11l2, Drc5, Tecpr1, Tef, Tekt1, Tekt2, Tekt4, Tenm4, Tent5c, Tep1, Terf2, Tesc, Tespa1, Tet1, Tet2, Tex11, Tex26, Tfcp2l1, Tff2, Tgfbr3, Thap3, Thbd, Thbs3, Thra, Thrap3, Thrb, Thrsp, Thy1, Timp2, Tinag, Tk2, Tle2, Tle5, Tlk1, Tln2, Tlr12, Tm7sf3, Tmbim1, Tmcc2, Tmcc3, Tmeff2, Tmem100, Tmem106b, Tmem107, Tmem109, Tmem116, Tmem117, Tmem119, Tmem132c, Tmem132d, Tmem14a, Tmem178, Tmem184a, Tmem200a, Tmem212, Tmem220, Tmem221, Tmem232, Tmem239, Tmem35a, Tmem38a, Tmem44, Tmem50a, Tmem50b, Tmem59, Tmem63b, Tmem86a, Tmem87a, Tmem8b, Tmprss13, Tmt1a2, Tmtc1, Tmtc4, Tnfaip8, Tnfrsf13b, Tnfrsf19, Tnfrsf25, Tnfsf10, Tnfsf15, Tnfsfm13, Tnn (PMID 25554681)
- Tnnc1, Tnni3, Tnni3k, Tnnt2, Tnrc18, Tnrc6a, Tnrc6c, Tns2, Tns3, Tnxb, Tob1, Tob2, Tox, Tox3, Tpcn1, Tpcn2, Tppp, Tppp3, Tpra1, Tprg1l, Tpsb2, Tra2a, Traf1, Traf3ip3, Traf5, Trappc6a, Treml1, Tril, Trim11, Trim2, Trim35, Triqk, Trmt2b, Trnp1, Trp53bp2, Trp53inp1, Trp73, Trpc3, Trpm1, Trpm6, Tsacc, Tsc22d1, Tsc22d3, Tsga10, Tsnaxip1, Tspan12, Tspan13, Tspan15, Tspan17, Tspan18, Tspan2, Tspan32, Tspan4, Tspan6, Tspan7, Tspoap1, Tspyl2, Tspyl3, Tspyl4, Tsr2, Tst, Tstd1, Ttc12, Ttc14, Ttc16, Ttc21a, Ttc28, Ttc29, Ttc3, Ttc33, Ttc34, Ttc38, Ttc5, Ttc8, Ttll3, Ttll6, Ttll9, Ttn, Tug1, Tut4, Twsg1, Txk, Txndc16, Txnip, Txnrd3, Tyro3, Ube2b, Ube2o, Ubn2, Ubtf, Ubxn10, Ubxn11, Ucp1, Ugt1a6a, Ulk1, Ulk4, Unc5c, Unk, Upb1, Upk1a, Upk1b, Upk3b, Uqcc3, Uqcc5, Uri1, Use1, Usf2, Ushbp1, Usp11, Usp2, Usp7, Utp6, Utrn, Uvrag, Vamp2, Vamp4, Vamp5, Vash1, Vdr, Vezf1, Vipr1, Vkorc1, Vldlr, Vmac, Vpreb3, Vps13d, Vps51, Vsig2, Vsnl1, Vtn, Vwa3a, Vwa8, Wasf2, Wasf3, Wbp1, Wdfy1, Wdfy4, Wdpcp, Wdr13, Wdr38, Wdr45, Wdr81, Wdr89, Wdr91, Wdr95, Wee1, Wfdc1, Wfdc10, Wfdc16, Wfdc2 (PMID 25554681)
- Wfdc8, Whamm, Wif1, Wnt1, Wnt10b, Wnt2, Wt1, Wwc1, Wwc2, Wwp1, Xab2, Xist, Xkrx, Xlr3b, Xpa, Xpc, Xpnpep2, Yipf4, Ypel3, Ythdc1, Zap70, Zbtb10, Zbtb11, Zbtb14, Zbtb20, Zbtb4, Zbtb44, Zbtb7a, Zc2hc1a, Zc3h11a, Zc3h6, Zc3h7b, Zcchc7, Zcchc9, Zdhhc1, Zdhhc14, Zeb1, Zer1, Zfand1, Zfp113, Zfp148, Zfp182, Zfp212, Zfp280d, Zfp287, Zfp292, Zfp30, Zfp318, Zfp346, Zfp352, Zfp362, Zfp365, Zfp395, Zfp408, Zfp445, Zfp467, Zfp474, Zfp503, Zfp523, Zfp579, Zfp608, Zfp612, Zfp62, Zfp628, Zfp629, Zfp641, Zfp652, Zfp658, Zfp663, Zfp688, Zfp697, Zfp704, Zfp750, Zfp760, Zfp763, Zfp867, Zfp869, Zfp874b, Zfp931, Zfp945, Zfp949, Zfp955b, Zfp956, Zfr2, Zhx3, Zkscan14, Zkscan3, Zkscan4, Zmat1, Zmym3, Zmym5, Zmym6, Zmynd10, Zmynd11, Zmynd12, Zmynd8, Zranb1, Zrsr2-ps1, Zscan26, Zyg11b, Zyx, Zzz3 (PMID 25554681)
- Aacs, Aagab, Aars2, Abca2, Abcb6, Abcc10, Abcc3, Abcc6, Abcd2, Abcd3, Abcg5, Abcg8, Abhd17c, Abhd6, Acaa1b, Acaca, Acad9, Acat2, Acat3, Acbd5, Accs, Ackr2, Acly, Acmsd, Aco1, Acot11, Acot13, Acot3, Acot4, Acp5, Acsl5, Acsm5, Acss3, Actg1, Actr2, Acy1, Acy3, Adamts13, Adck5, Adgrf1, Adgrv1, Adra1b, Adss1, Afmid, Afp, Ahnak, Aifm3, Ak2, Ak4, Akap12, Akip1, Akr1c13, Akr1c14, Akr1c18, Akr1c20, Akr1c6, Akr1d1, Aldh1b1, Aldh1l1, Aldh3a2, Aldoc, Alg14, Alkbh7, Amdhd1, Amt, Angptl6, Ank3, Ankrd33b, Ankrd37, Anks4b, Anxa5, Anxa6, Ap5z1, Apoc3, Apol7a, Apol7b, Apol9a, Apol9b, Aqp11, Arhgap18, Arhgap26, Arhgap6, Arhgef16, Arsa, Asah1, Asic5, Ass1, Atad3a, Atat1, Atf3, Atf4, Atp23, Atp5f1a, Atp5me, Atp6v0d2, Azin1, B2m, Qtgal, B4galt5, B4gat1, Bach1, Bcar1, Bcl2l14, Bco2, Bhlhe40, Birc3, Birc5, Blm, Blnk, Bmyc, Bst2, Btbd9, Btg2, C2cd2, C9, Cabyr, Cadm3, Cald1, Camk1d, Camk2n2, Capn3, Capns1, Ca1, Ca3, Ca5a, Ca8, Casp3, Casp7, Casp9, Cblc, Cbx5, Ccdc159, Ccl25, Ccl9, Ccm2l, Ccn1, Ccnd1, Ccnh, Ccnl2, Cd209f, Cd276, Cd79b, Cd82, Cd83, Cdc37, Cdcp2, Cdh1, Cdk5rap1, Cds2, Cdt1 (PMID 25620056)
- Cebpa, Cebpe, Cenpl, Cenpq, Cep19, Ces3b, Cfd, Cggbp1, Chac2, Chaf1b, Chchd1, Chchd5, Chrna4, Chst7, Cisd1, Cish, Clcn2, Clec2h, Clec4f, Clic3, Cln3, Cmpk2, Cmtm8, Cnn3, Cnp, Coa3, Col14a1, Col18a1, Col1a2, Col3a1, Commd10, Comt, Copz1, Coq10a, Coq10b, Coro7, Cox11, Cox5a, Cox7a1, Cpne2, Cps1, Crb1, Crhr2, Crip3, Cryl1, Cs, Csf1r, Csl, Csprs, Ctc1, Cth, Ctrc, Ctsb, Ctsc, Cux2, Cwf19l1, Cxcl10, Cxcl14, Cxcl9, Cyb5b, Cyb5d2, Cyb5r3, Cyc1, Cyp17a1, Cyp1a2, Cyp26a1, Cyp27a1, Cyp2a22, Cyp2b9, Cyp2c23, Cyp2c37, Cyp2c54, Cyp2c55, Cyp2d13, Cyp2d37-ps, Cyp2g1, Cyp2j13, Cyp2j5, Cyp2j6, Cyp2j8, Cyp2r1, Cyp3a11, Cyp3a16, Cyp3a25, Cyp3a57, Cyp3a59, Cyp51, Cyp7a1, Cyp7b1, Cyp8b1, Cyth1, Dab2, Dact1, Dancr, Dbi, Dcaf11, Dcaf12l1, Dcaf4, Dcaf6, Dclk3, Dct, Ddah1, Dedd2, Dexi, Dgkd, Dhcr7, Dhfr, Dhrs1, Dhrs11, Dhrs7b, Dhtkd1, Dhx58, Diaph2, Dio1, Dio3os, Dipk1a, Disp2, Dlat, Dleu2, Dlg1, Dmrt1, Dnase1l1, Dnase1l2, Dnase1l3, Dnase2b, Dock8, Dpys, Dsc2, Dsg2, Dusp6, Dynll2, Dynlt3, E2f1, Ebp, Ect2, Eepd1, Egln3, Egr1, Eif1, Eif4ebp2, Elmo3, Elovl1, Elovl3, Elovl6, Emc9, Endod1, Eno1, Enpp1, Erc2, Ergic3 (PMID 25620056)
- Erlin1, Esd, Esr1, Esrra, Ethe1, Etnk2, Etnppl, Eva1a, Evc, Evc2, F3, Faah, Fabp5, Fads1, Fads2, Fam107b, Fam151b, Fam162a, Fam20c, Mims1, Fam234a, Fasn, Fbf1, Fbxo17, Fdft1, Fdps, Fdx1, Fdxr, Fech, Fhod3, Fkbp4, Flacc1, Fmn1, Fn3k, Fnip2, Folr2, Foxo3, Ftl1, Ftl2-ps, Fzd8, G6pdx, Gadd45a, Gale, Galnt10, Galt, Gamt, Gas1, Gas2, Gask1a, Gatm, Gba2, Gbe1, Gbp11, Gbp3, Gbp6, Gbp7, Gcat, Gch1, Gck, Gclc, Gcsh, Gdap10, Gdf15, Gfm2, Ghdc, Ghr, Glb1, Glod5, Gls2, Gmnn, Gna14, Gngt1, Gnpda1, Got1, Gpam, Gpat2, Gphn, Gpi1, Gprin3, Gpx7, Gramd1a, Gsap, Gsdmd, Gspt1, Gsta1, Gstm7, Gsto1, Gsto2, Gstp1, Gstp2, Gvin1, Gys2, H2bc1, H2bc14, H2bc4, H2-T13, H2-K1, H2-M2, H2-Q10, H2-Q5, H2-Q6, H2-Q7, H2-T23, Hacd2, Hao1, Haus4, Haus5, Hdgf, Hemk1, Hexb, Hibadh, Hikeshi, Hmgcr, Hmgcs1, Hnrnpc, Homer1, Hook2, Hpgd, Hps1, Hps4, Hsbp1l1, Hsd17b2, Hsd17b6, Hsd3b2, Hsd3b5, Hsd3b6, Hsd3b7, Hsp90ab1, Hspa4, Htra4, Icam2, Idh1, Idh2, Idi1, Idnk, Ido2, Ier2, Ifi208, Ifi27, Ifi27l2a, Ifi44, Ifih1, Ifit1, Ifit3, Ifrd1, Ift172, Ift27, Igf2r, Igfals, Ighm (PMID 25620056)
- Igh-VJ558, Igsf8, Igtp, Iigp1, Il15ra, Il1b, Immp1l, Impa2, Impg2, Inf2, Ins1, Insig1, Irf5, Irgm2, Isg15, Isoc1, Itga9, Jmjd8, Kcnj10, Kcnk10, Kcnk5, Kcp, Keg1, Khk, Kif16b, Klb, Klf10, Klf13, Klhl13, Klk1b22, Klk1b24, Klk1b3, Klk1b4, Klk1b8, Klkb1, Kmt5a, Kyat3, L2hgdh, Lactb2, Lama1, Lama4, Lap3, Lasp1, Ldlr, Lgals1, Lgr5, Lifr, Lima1, Lipc, Lman2l, Lmbrd2, Lpcat3, Lpl, Lrit1, Lrrk1, Lsr, Lss, Lst1, Lum, Ly6a, Ly6c1, Ly6e, Mafb, Maff, Maged2, Man1a, Mansc1, Map4, Mapk3, Mapkapk3, Marchf8, Mblac2, Mboat1, Mboat7, Mcl1, Mcm10, Mcm6, Mdh1, Me1, Meg3, Mest, Mfap4, Slc68a1, Slc33a2, Mgam, Mgat1, Mgp, Mgst3, Mia2, Mia3, Mien1, Mif, Mipep, Mkks, Mmab, Mmd2, Mme, Mmp19, Mnd1, Mob3b, Mogat2, Mov10, Mpzl2, Mreg, Mrpl14, Mrpl15, Mrpl39, Msln, Msmo1, Msmp, Mterf2, Mthfd1, Mthfs, Mtmr7, Mto1, Mtss1, Mup20, Mup21, Mup3, Mup5, Mup6, Mvd, Mvk, Myc, Myh14, Myl6b, Myl9, Mylk, Myo18a, Myo5b, Naa38, Nagk, Naip2, Narf, Nat8f1, Nav2, Ncald, Ncmap, Ndufa12, Ndufa13, Ndufaf6, Ndufb10, Ndufb8, Neb, Neu1, Nfe2, Nfix, Nfkbia, Nfyb, Nherf1 (PMID 25620056)
- Nherf2, Ninj1, Nipal1, Nit2, Nkd1, Nkd2, Nlrc5, Nme4, Noct, Nostrin, Notum, Npb, Nqo2, Nr0b2, Nr1h5, Nr5a2, Nsdhl, Nsmf, Nt5c3, Nudcd3, Nudt1, Nudt2, Nxf1, Nxpe2, Oaf, Oas1a, Oas1c, Oasl1, Oasl2, Oat, Oaz1, Ocln, Ogfrl1, Onecut1, Ormdl1, Ormdl2, Osbp2, Osgep, Otc, Oxld1, P2ry1, Pah, Paics, Pank1, Paox, Papss2, Parp10, Pbld2, Pcbd1, Pcbp4, Pcsk9, Pcyox1, Pcyt2, Pdcd2l, Pde4b, Pde6c, Pde9a, Pdilt, Pdk1, Pdp2, Pdzk1, Pgd, Pgpep1, Phlda1, Pierce2, Pilra, Pklr, Pla1a, Pla2g6, Pld3, Pld6, Plk3, Plxnb2, Pm20d1, Pmf1, Pmvk, Pnldc1, Pnliprp2, Pnpla1, Pnpla3, Pomt1, Ppara, Ppargc1b, Ppat, Ppdpf, Ppid, Ppp1r10, Ppp1r14a, Ppp1r3g, Prdx6, Prkra, Prlr, Prss12, Prxl2a, Prxl2b, Psen2, Psmb10, Psmb9, Psme2, Pstk, Pstpip2, Pten, Pter, Ptgr2, Pth1r, Ptk2b, Ptms, Ptov1, Ptp4a1, Ptpmt1, Ptprf, Ptprg, Pts, Pxdn, Pygl, Qdpr, Rab20, Rab23, Rab43, Raet1e, Rap1gap, Rasa3, Rasgrp2, Rassf5, Rbm47, Rcan1, Rdh11, Rdx, Reln, Retreg1, Retreg2, Rfc5, Rfng, Rfx4, Rgs1, Rgs16, Rgs4, Rmdn1, Rnf103, Rnf123, Rnf128, Rnf13, Rnf141, Rnf152, Rnf19b, Rnf213, Rnf39, Rnf5, Rnu12, Robo1 (PMID 25620056)
- Rpa1, Rrm2, Rsad2, Rsph3b, Rtn4ip1, Rtp4, Saa3, Samhd1, Sap18, Sbk1, Sc5d, Scap, Scarb1, Scd1, Scpep1, Sdf2, Sdhb, Sel1l3, Sema4g, Septin9, Serpina6, Serpina9, Serpinb1a, Serpinb9, Serpinf1, Serpinh1, Serpini2, Setd3, Setd4, Sft2d1, Sfxn5, Sgk2, Sgms1, Sgms2, Sgsm2, Sh2b3, Mnmip1, Shf, Shisa5, Shmt1, Sigirr, Siglec1, Sigmar1, Sil1, Sirt5, Skp1, Slc13a2, Slc13a3, Slc15a4, Slc17a2, Slc19a2, Slc1a2, Slc20a1, Slc22a23, Slc22a26, Slc22a27, Slc22a28, Slc22a29, Slc22a30, Slc22a4, Slc22a7, Slc25a1, Slc25a11, Slc25a21, Slc25a23, Slc25a25, Slc25a44, Slc25a45, Slc25a48, Slc26a10, Slc26a4, Slc26a6, Slc2a2, Slc2a5, Slc2a9, Slc39a8, Slc44a1, Slc44a3, Slc46a1, Slc7a4, Slco1a1, Slfn10, Smagp, Smim1, Smoc2, Smyd2, Snhg4, Snrnp25, Snrnp48, Snrnp70, Snrpn, Snx14, Sox7, Sp5, Spata2l, Spc24, Spc25, Spp2, Spred1, Spred2, Spsb4, Sptbn2, Sqle, Sqor, Srd5a1, Srebf1, St13, Stard4, Stbd1, Steap3, Stk16, Stk38l, Stmn1, Stom, Sucnr1, Sulf1, Sulf2, Sult1c2, Sult3a1, Sun3, Surf1, Syt1, Syt3, Sytl1, Sytl4, Taldo1, Tap1, Tars2, Tas1r2, Tbc1d10a, Tbc1d13, Tbc1d9b, Tdp2, Tert, Tex22, Tex264, Tgtp1, Thnsl2, Tiam2, Timm17a, Tjp3, Tk1, Tkfc, Tkt, Tlcd2, Tle1, Tle6, Tlr5, Tm4sf1, Tm6sf2 (PMID 25620056)
- Tm7sf2, Tmc6, Tmco4, Tmem106c, Tmem141, Tmem144, Tmem150a, Tmem164, Tmem184b, Tmem218, Tmem25, Tmem37, Tmem51, Tmem53, Tmprss4, Tmsb4x, Tmtc2, Tomm5, Tonsl, Tor1aip2, Tpk1, Tpm2, Tprkb, Trib1, Trib3, Trim24, Trim34a, Trim68, Trip12, Trip13, Tsc1, Tsc22d4, Tsen34, Ttc39c, Ttc7, Ttll12, Ttll5, Tuba1a, Tubb5, Tulp2, Txndc15, Txnl4a, Txnl4b, Txnrd2, U2surp, Uba7, Ubc, Ube2l3, Ube2l6, Ube2n, Ubxn1, Uck1, Ucp3, Ugdh, Ugp2, Ugt1a10, Ugt2a3, Ugt2b1, Ugt2b34, Ugt2b37, Ugt2b5, Uhrf1, Ulk2, Umps, Unc119, Unc93a, Upf3b, Upp1, Upp2, Usp18, Vegfb, Vim, Vps9d1, Vsig4, Wdr6, Wipf3, Xaf1, Zc3h7a, Zc3h8, Zfand4, Zfp276, Zfp385b, Zfp809, Zfp871, Zmynd15, Znhit1, Zranb3 (PMID 25620056)
- Bcl10, Cacng2, Clcn3, Dkk4, Erp29, Fcrl5, Gpr183, Idua, Igk, Igkv4-91, Igkv6-23, Kdm3b, Loxl3, Mir1249, Mir143, Mir145a, Mir1892, Mir1947, Mir3072, MIR30C1, Mir341, Mir345, Mir3473a, Mir504, Mir5107, Mir6368, Mir6370, Mirlet7d, Smad7, Sstr5, Vmn1r129, Zfp991 (PMID 25926378)
- Acp1, Fcer2a, Lpar5, Mcpt8, Msh2, Otx2, Rpl21, St3gal1, Tfeb (PMID 31978390)
- Cpt1a, Cpt2, Hadhb (PMID 32976959)
- mt-Nd2 (PMID 27248475)
- Vegfa (PMID 23845593)

Nanotubes, Carbon analog results in decreased expression of mRNA:
- Aamdc, Aard, Aasdh, Aass, Abat, Abca1, Abca3, Abca5, Abca8a, Abca8b, Abca9, Abcb1a, Abcb9, Abcc3, Abcc9, Abhd14b, Abhd4, Abi3bp, Ablim1, Ablim3, Abtb1, Acacb, Acadm, Acbd4, Ace2, Acin1, Ackr2, Ackr4, Acly, Acot13, Acox2, Acox3, Acoxl, Acrbp, Acsl1, Acss1, Acss2, Actc1, Acvr2b, Acvrl1, Adam22, Adam28, Adamdec1, Adamts10, Adamts17, Adamts5, Adamtsl1, Adarb1, Adcy7, Adcy8, Adcy9, Add3, Adgra3, Adgre5, Adgrf5, Adgrg6, Adgrl3, Adh1, Adh7, Adi1, Adk, Adprm, Adra1a, Adrb1, Adrb3, Afap1l1, Agap1, Agap3, Agbl2, Agfg2, Agmo, Ago1, Ago4, Agr3, Agrp, Ahnak, Airn, Ak3, Ak8, Akap10, Akap11, Akap12, Akap13, Akap14, Akap5, Akap7, Akap8, Akap8l, Akap9, Akr1b10, Akr1b7, Akt3, Alas1, Alcam, Aldh1a1, Aldh1a2, Aldh2, Aldh3a1, Aldh4a1, Aldh6a1, Alox12, Als2cl, Amfr, Amhr2, Amn1, Amph, Amy1, Amz1, Amz2, Anapc13, Ang, Ang3, Ang4, Angpt1, Angptl7, Ank3, Ankhd1, Ankra2, Ankrd12, Ankrd13d, Ankrd16, Ankrd26, Ankrd33b, Ankrd44, Ankrd50, Ankrd65, Anks1, Ankzf1, Anp32a, Antxr1, Antxr2, Anxa6, Aoc2, Aox1, Aox3, Ap3m2, Ap3s2, Ap5z1, Apln, Aplnr, Aplp2, App, Appl2, Aptx, Aqp1, Araf, Arap2, Arap3, Arfrp1, Arglu1 (PMID 25554681)
- Arhgap12, Arhgap15, Arhgap20, Arhgap21, Arhgap28, Arhgap39, Arhgap4, Arhgap44, Arhgap6, Arhgdig, Arhgef12, Arhgef15, Arhgef17, Arhgef2, Arhgef25, Arhgef28, Arhgef3, Arhgef38, Arhgef6, Arhgef9, Arid1a, Arid1b, Arid2, Arid3b, Arid4b, Arl13b, Arl2bp, Arl4d, Arl5b, Arl6ip6, Armc2, Armc3, Arrb1, Arrdc2, Arrdc3, Arsk, Art4, Arvcf, Arxes2, Asap2, Ascl1, Asgr1, Ash1l, Aspa, Aspg, Asph, Asxl1, Asxl2, Atad2b, Atf2, Atf5, Atf7, Atf7ip, Atg13, Atg14, Atg16l2, Atg2b, Atosa, Atp13a3, Atp13a4, Atp1a2, Atp1b2, Atp2a3, Atp2b2, Atp2c1, Atp6v0e2, Atp6v1c2, Atp8a1, Atp9a, Atraid, Atrn, Atrx, Atxn7, Atxn7l1, Atxn7l3b, Azgp1, Azin2, Bace2, Bach2, Baiap2l1, Bank1, Baz2b, Bbc3, Bbof1, Bbs1, Bbs2, Bbs4, Bbs9, Bcan, Bcas3, Bche, Bckdha, Bcl6, Bcl7a, Bcl7b, Bcl9, Bclaf1, Bdnf, Bend5, Bend7, Bex2, Bex4, Bfar, Bfsp2, Bicdl1, Bicral, Blnk, Bmal1, Bmf, Bmp4, Bmp5, Bmp6, Bmp7, Bmpr1b, Bmpr2, Bmx, Bnc1, Bnip3, Bnip3l, Bola1, Bphl, Bpifc, Bptf, Braf, Brap, Brd1, Brd3, Bri3, Brwd1, Bsdc1, Btbd3, Btbd9, Btrc, C1qtnf2, C1qtnf7, C1s1, C2, C2cd3, C6, C7, Cab39, Cab39l, Cables1, Cabp5, Cacna2d1, Cacna2d4, Cadm1, Cadps2, Calcoco1, Calml4 (PMID 25554681)
- Camk2n1, Camkk1, Camsap1, Camta1, Cand1, Cap2, Caprin2, Caps2, Ca14, Ca15, Ca8, Card11, Cars2, Casc3, Casd1, Casp6, Casz1, Cat, Cav2, Cavin1, Cavin2, Cbarp, Cbfa2t3, Cbr1, Cbr2, Cbs, Cc2d2a, Dnaaf19, Cfap263, Ccdc13, Ccdc138, Ccdc141, Ccdc146, Drc12, Ccdc160, Ccdc17, Ccdc171, Ccdc28a, Ccdc28b, Ccdc30, Ccdc39, Ccdc40, Drc2, Ccdc81, Ccdc82, Ccdc85a, Ccdc92, Cckar, Ccl21b, Ccl25, Ccl27a, Ccl5, Ccndbp1, Ccng2, Ccni, Ccnl2, Ccp110, Ccpg1, Ccr6, Ccser1, Ccser2, Cd19, Cd2, Cd209a, Cd226, Cd24a, Cd28, Cd36, Cd3d, Cd3g, Cd5, Cd55, Cd55b, Cd59a, Cd79b, Cd8b1, Cd99l2, Cdadc1, Cdc14a, Cdc14b, Cdc42bpa, Cdc42ep3, Cdc73, Cdh11, Cdh13, Cdh16, Cdh2, Cdh22, Cdh4, Cdhr3, Cdk14, Cdk5, Cdk8, Cdkl2, Cdkl4, Cdkn1b, Cdkn1c, Cdon, Cdpf1, Cdr2, Cemip2, Cep131, Cep164, Cep170b, Cep290, Cep350, Cep63, Cep68, Cep70, Cep85l, Cers4, Ces1d, Ces1e, Ces1f, Ces1g, Ces2b, Ces2e, Ces2g, Cetn2, Cetn4, Cfap100, Cfap144, Cfap251, Cfap43, Cfap44, Cfap46, Cfap53, Cfap54, Cfap57, Cfap58, Cfap65, Cfap70, Cfap91, Chad, Chadl, Chchd10, Chd1l, Chd2, Chd3, Chd5, Chd6, Chd8, Chka, Chordc1, Chrdl1, Chst1, Chst15, Chst3, Chst4, Chst8 (PMID 25554681)
- Cib2, Cibar2, Cidec, Cimap1b, Cimip2b, Cirbp, Cited2, Clcn3, Cldn10, Cldn15, Cldn8, Clec14a, Clec1a, Clec1b, Clec2d, Clec2i, Clec3b, Clec9a, Clic5, Clk1, Clk4, Clmn, Clxn, Cmah, Cmbl, Cmtm8, Cmya5, Cnfn, Cnksr2, Cnn3, Cnnm3, Cnot4, Cnp, Cnst, Cntln, Coa8, Cobl, Cobll1, Col14a1, Col16a1, Col17a1, Col4a3, Col4a4, Col4a5, Col4a6, Col6a3, Col8a2, Colgalt2, Colq, Cop1, Cops7b, Coq8a, mt-Co1, Cox16, Cox6a2, Cox7a2l, Cox8b, Cpb2, Cpe, Cpeb1, Cped1, Cplx2, Cpm, Cpne5, Cpq, Cr2, Cracr2b, Cramp1, Crbn, Creb5, Crebl2, Crebrf, Crebzf, Creg1, Crip1, Crip2, Cripto, Crispld2, Crlf3, Crocc, Cry2, Crybg1, Crybg3, Crym, Csad, Csde1, Csf1r, Csf3r, Csgalnact2, Csnk1e, Csnk1g2, Cspp1, Cst3, Cst7, Cst8, Cstad, Ctdsp2, Ctdspl, Ctnnal1, Ctnnd1, Ctnnd2, Ctps2, Ctsf, Cttnbp2, Cuedc1, Cx3cl1, Cxcl11, Cxcr5, Cxcr6, Cyb561, Cyb5a, Cyb5rl, Cyb561a3, Cybrd1, Cyfip2, Cyld, Cyp1a1, Cyp2e1, Cyp2f2, Cyp2j9, Cyp2s1, Cyp2u1, Cyp39a1, Cyp4b1, Cyp4f15, Cyp4v3, Cys1, mt-Cytb, Cyth3, Cytl1, Cyyr1, D10Bwg1070e, D11Ertd726e, D3Ertd751e, D4Ertd681e, D8Ertd158e, D9Wsu90e, Daam1, Daam2, Dab2ip, Dact3, Dag1, Dapk1, Dapk2, Dapl1, Dazap2, Dbndd1, Dbndd2, Dcaf11, Dcaf12l2 (PMID 25554681)
